# IkappaB kinase complex
Organism: Mus musculus
Complex Portal accession: CPX-3270
Also called: IKK core complex; I-kappa-B-kinase (IKK) core complex; IKK holocomplex; IKK complex; I-kappa-B complex; IkB core complex; IKKA-IKKB-NEMO; I-kappaB complex; ATP:[IkappaB protein] phosphotransferase
Assembly: Heterotetramer

Phosphorylates inhibitory-kappaB (I-kappaB) proteins and a range of other substrates, many found in the NF-kappaB signalling cascade thereby both positively and negatively regulating the NF-kappaB signalling pathway. Also active in the insulin signalling pathway, mTOR pathway and other tumorigenesis promoting pathways. The activation of IKBKB and presence of NEMO are required for the canonical NF-kappaB pathway triggered by proinflammatory stimuli while the activation of CHUK is required for the alternative NF-kappaB pathway triggered by a multitude of ligands. The kinase subunits are activated by phosphorylation on Ser-177 and Ser-181 of Ikbkb/Ikkb and Ser-176 and Ser-180 of Chuk/Ikka. Kinase subunits may cis-autophosphorylate, trans-autophosphorylate or be phosphorylated by other kinases (the identity of which is not certain).

Properties: Composed of two kinase subunits (alpha/CHUK/IKKA and/or beta/IKBKB/IKKB) which form a heterodimer and bind to a regulatory gamma subunit (IKBKG/Nemo). Variants of this complex containing IKK1 or IKK2 homodimers associated with NEMO and higher oligomeric assemblies may also exist and potentially determine which biological process the particular complex is involved in. NEMO binds to K63-linked polyubiquitin via its ubiquitin-binding (aa265-330) and zinc-finger (aa 396-417) domains.

Gene Ontology: IkappaB kinase activity (GO:0008384); IkappaB kinase complex (GO:0008385); I-kappaB kinase/NF-kappaB signaling (GO:0007249)

Components:
- Ikbkb (Inhibitor of nuclear factor kappa-B kinase subunit beta, UniProt O88351), 1 copy
- Ikbkg (NF-kappa-B essential modulator, UniProt O88522), 2 copies
- Chuk (Inhibitor of nuclear factor kappa-B kinase subunit alpha, UniProt Q60680), 1 copy

EC: 2.7.11.10
ChEMBL targets: CHEMBL4524000
Evidence: physical interaction evidence used in manual assertion (ECO:0000353); intact:EBI-2677171
References: PMID 24375677, PMID 20434986